Mitogen-activated protein kinase 8 (gene MAPK8, UniProt P45983, HMDBP01536, locus 10q11.22); also called JNK-46, MAP kinase 8, MAPK 8, Stress-activated protein kinase 1, Stress-activated protein kinase JNK1, c-Jun N-terminal kinase 1

Organism: Homo sapiens
EC: 2.7.11.24
General function: Involved in MAP kinase activity
Specific function: JNK1 isoforms display different binding patterns:beta-1 preferentially binds to c-Jun, whereas alpha-1, alpha-2, and beta- 2 have a similar low level of binding to both c-Jun or ATF2. However, there is no correlation between binding and phosphorylation, which is achieved at about the same efficiency by all isoforms
Domains: Pkinase (PF00069)

Pathways:
Fc Epsilon Receptor I Signaling in Mast Cells (SMP00358); Intracellular Signalling Through Adenosine Receptor A2a and Adenosine (SMP00320); Intracellular Signalling Through Adenosine Receptor A2b and Adenosine (SMP00321)

Associated metabolites:
Magnesium; Adenosine triphosphate; ADP

Gene Ontology:
Function: map kinase activity; receptor signaling protein serine/threonine kinase activity; protein serine/threonine kinase activity; protein kinase activity; binding; catalytic activity; transferase activity; transferase activity, transferring phosphorus-containing groups; kinase activity; nucleoside binding; purine nucleoside binding; adenyl nucleotide binding; adenyl ribonucleotide binding; atp binding
Process: metabolic process; phosphorylation; protein amino acid phosphorylation; phosphate metabolic process; cellular metabolic process; phosphorus metabolic process

References:
PMID 15489334, PMID 19608861, PMID 18669648, PMID 19690332, PMID 18691976, PMID 19369195, PMID 17924679, PMID 18083107, PMID 19534553, PMID 19054851, PMID 17344846, PMID 17192257, PMID 16581800, PMID 8654373, PMID 11062067, PMID 15693750, PMID 17875713, PMID 7839144, PMID 8137421, PMID 10856240, PMID 12514174, PMID 18307971